Enzyme: Transferred to 2.5.1.49
EC 4.2.99.10
Class: Lyases > Carbon-oxygen lyases > Other carbon-oxygen lyases

## Comment
  Transferred entry: O-acetylhomoserine (thiol)-lyase. Now EC 2.5.1.49, O-acetylhomoserine aminocarboxypropyltransferase

## History
  EC 4.2.99.10 created 1972, deleted 2002
